EC 2.3.2.5: glutaminyl-peptide cyclotransferase (BRENDA) (part 1 of 10)
Reaction: L-glutaminyl-peptide = 5-Oxoprolyl-peptide + NH3
Class: Transferases > Acyltransferases > Aminoacyltransferases
Synonyms: AtQC, cyclotransferase, glutaminyl-transfer ribonucleate, DromeQC, gamma-glutamylamine cyclotransferase, GGACT, glutamine cyclotransferase, glutaminyl cyclase, glutaminyl-tRNA cyclotransferase, Golgi-resident glutaminyl cyclase, gQC, h-isoQC, isoDromeQC, isoQC, QC, QCT, Qpct, Qpct1, sQC, StQC
MetaCyc pathways: 5-oxo-L-proline metabolism

Protein:
- Bos taurus, Homo sapiens, Sus scrofa, Rattus norvegicus, Carica papaya, Mus musculus, Solanum tuberosum, Oryctolagus cuniculus, Drosophila melanogaster, Porphyromonas gingivalis [Busby 1987, Fischer 1987, Oberg 1998, Sykes 1999, Gololobov 1994, Gololobov 1996, Song 1994, Bateman 2001, Schilling 2002, Zerhouni 1997, Azarkan 2002, Azarkan 2005, Schilling 2003a, Schilling 2004, Booth 2003, Huang 2005b, Cynis 2006, Buchholz 2006, Huang 2008, Cynis 2008a, Gontsarova 2008, Cynis 2008b, Schilling 2008a, Schilling 2008b, Seifert 2009]
- further papers [Hook 2008, Stephan 2009, Hartlage-Ruebsamen 2009, Hartlage-Ruebsamen 2011, Bowser 2013, Waniek 2015, Becker 2016, Seifert 2015, Hoefling 2014, Cynis 2014, Bender 2019]
- expressed in Pichia pastoris; Arabidopsis thaliana [Schilling 2007a]
- neonatal; Rattus norvegicus [Busby 1987]
- A0A2D1P879; Conus monile [Vijayasarathy 2018]
- A0A2D1P881; Conus litteratus [Vijayasarathy 2018]
- A0A2D1P884; Conus amadis [Vijayasarathy 2018]
- A0A2D1P885; Conus miles [Vijayasarathy 2018]
- A0A2D1P886; Conus frigidus [Vijayasarathy 2018]
- A0A2D1P8A3; Conus araneosus [Vijayasarathy 2018]
- G3MGU0; Amblyomma maculatum [Adamson 2013]
- isoQC (Q86PD7), QC (Q9VRQ9) (isoQC (Q86PD7): isoform isoDromeQC; QC (Q9VRQ9): isoform DromeQC); Drosophila melanogaster [Koch 2012a]
- LOC102603917 (M1AKD0) (expressed in Pichia pastoris); Solanum tuberosum [Schilling 2007a]
- MXAN_0936 (Q1DDS6); Myxococcus xanthus [Carrillo 2010]
- O81226; Carica papaya [Dahl 2000, Guevara 2006, Wintjens 2006, Cornell 2009]
- QC (Q9VRQ9); Drosophila melanogaster [Schilling 2007b]
- QPCT (A7ISW1); Boiga irregularis [Pawlak 2006]
- QPCT (A7ISW2); Boiga dendrophila [Pawlak 2006]
- QPCT (Q16769); Homo sapiens [Booth 2004, Schilling 2003b, Huang 2005a, Calvaresi 2008, Buchholz 2009, Ruiz-Carrillo 2011, Koch 2012b, Bridel 2017, Schlenzig 2018, Hielscher-Michael 2016, Tran 2019]
- QPCT (Q16769) (isozyme sQC); Homo sapiens [Li 2016, Ngo 2018]
- QPCT (Q16769), QPCTL (Q9NXS2); Homo sapiens [Bender 2019, Xu 2019, Pozzi 2018, Vijayan 2019]
- Qpct (Q9CYK2); Mus musculus [Ruiz-Carrillo 2011, Koch 2012b, Hartlage-Ruebsamen 2018]
- Qpct (Q9CYK2) (expressed in Pichia pastoris); Mus musculus [Schilling 2005]
- QPCTL (Q9NXS2); Homo sapiens [Huang 2011, Wu 2019, Logtenberg 2019]
- Qptc (B7QK46); Ixodes scapularis [Huang 2014, Adamson 2013]
- XCC2216 (Q8P8M4); Xanthomonas campestris, Xanthomonas campestris ATCC 33913 [Huang 2010]
- ZMO1877 (Q5NLA9); Zymomonas mobilis [Carrillo 2010]

Reaction and mechanism:
- L-glutaminyl-peptide = 5-oxoprolyl-peptide + NH3 (DFT theoretical investigation on the catalytic mechanism of glutaminyl cyclase); Homo sapiens [Calvaresi 2008]
- L-glutaminyl-peptide = 5-oxoprolyl-peptide + NH3 (general acid/base working mechanism, pivoting around a strictly conserved glutamate); Carica papaya [Guevara 2006]

Natural substrates and products:
- enzyme is important during cellular maturation of L-pyroglutamyl-containing peptides; Mus musculus, Homo sapiens [Cynis 2006]
- enzyme is involved in N-terminal pyroglutamate formation of snake venom toxins; Boiga irregularis, Boiga dendrophila [Pawlak 2006]
- orexin A, gastrin, gonadotropin, TRH, MCP-1 to 4, FPP, fibronectin, and neurotensin are substrates of the enzyme; Homo sapiens [Hielscher-Michael 2016]
- the enzyme may play a key role in posttranslational modification; Homo sapiens, Carica papaya [Schilling 2003a]
- 39SrpL21 protein -> ?; Drosophila melanogaster [Koch 2012a]
- Acp33A protein -> ?; Drosophila melanogaster [Koch 2012a]
- ALDH2 protein -> ?; Drosophila melanogaster [Koch 2012a]
- DIM-10 protein -> ?; Drosophila melanogaster [Koch 2012a]
- L-glutaminyl-Abeta(3-42) peptide -> 5-oxoprolyl-Abeta(3-42) peptide + NH3 (a glutamate residue (E) is exposed at position 3 of Abeta(3-42) and can be converted by the enzymatic activity of glutaminyl cyclase (QC) to pE resulting in the peptide pE-Abeta(3-42). 5-Oxoproline ring formation under liberation of water. Slow conversion of N-terminal glutamate under slightly acidic pH conditions, as compared with the much faster pE formation from N-terminal glutamine); Mus musculus [Hartlage-Ruebsamen 2018]
- L-glutaminyl-Abeta3-40/42 <=> 5-oxoprolyl-Abeta3-40/42 + NH3 (amyloid-beta peptide Abeta3-40/42); Homo sapiens [Xu 2019]
- L-glutaminyl-Abeta3-40/42 peptide -> 5-oxoprolyl-Abeta3-40/42 peptide + NH3 (amyloid-beta peptide Abeta3-40/42); Homo sapiens [Schlenzig 2018]
- L-glutaminyl-CCL2 <=> 5-oxoprolyl-CCL2 + NH3 (i.e. monocyte chemoattractant protein (MCP-1)); Homo sapiens [Xu 2019]
- L-glutaminyl-CD47 -> 5-oxoprolyl-CD47 + NH3; Homo sapiens [Wu 2019]
- L-glutaminyl-peptide -> 5-oxoprolyl-peptide + NH3; Rattus norvegicus, Ixodes scapularis, Drosophila melanogaster, Amblyomma maculatum, Mus musculus, Homo sapiens, Porphyromonas gingivalis, Conus araneosus, Conus frigidus, Conus litteratus, Conus monile, Conus amadis, Conus miles [Fischer 1987, Huang 2014, Seifert 2015, Adamson 2013, Hoefling 2014, Bridel 2017, Bender 2019, Li 2016, Ngo 2018, Wu 2019, Schlenzig 2018, Pozzi 2018, Vijayasarathy 2018, Hielscher-Michael 2016, Hartlage-Ruebsamen 2018, Logtenberg 2019, Vijayan 2019, Tran 2019]
- L-glutaminyl-peptide -> 5-oxoprolyl-peptide + NH3 (involved in posttranslational modification of the N-terminal glutamine of peptide hormones or neurotransmitters, such as thyrotropin releasing hormone, luteinizing hormone releasing hormone, gastrin, heavy chain of gamma-globulin); Homo sapiens, Rattus norvegicus, Sus scrofa, Bos taurus [Busby 1987]
- L-glutaminyl-peptide -> 5-oxoprolyl-peptide + NH3 (the N-terminal formation of 5-oxoproline is a common post-translational event during biosynthesis of a number of peptides); Homo sapiens [Schilling 2002]
- L-glutaminyl-peptide -> 5-oxoprolyl-peptide + NH3 (the enzyme may participate in the posttranslational processing of hormonal precursors to pyroglutamyl peptides); Bos taurus [Fischer 1987]
- L-glutaminyl-peptide <=> 5-oxoprolyl-peptide + NH3; Homo sapiens [Xu 2019]
- MCCB protein -> ?; Drosophila melanogaster [Koch 2012a]
- NPLP4 protein -> ?; Drosophila melanogaster [Koch 2012a]
- rho-7 protein -> ?; Drosophila melanogaster [Koch 2012a]
- thyrotropin-releasing hormone -> ?; Mus musculus [Waniek 2015]

Substrates and products:
- Cys residues do not participate to the catalytic events; Carica papaya [Zerhouni 1997]
- catalyzes the formation of amyloid-beta3(pE)-40/42 after amyloidogenic processing of amyloid precursor protein; Homo sapiens [Cynis 2008a]
- cyclization reaction of glutamate and glutamine residues, overview; Homo sapiens [Xu 2019]
- cyclization reaction of glutamate and glutamine residues, overview. CCL2 is a specific substrate for h-isoQC but not for h-QC; Homo sapiens [Xu 2019]
- highest specificities are observed with substrates possessing large hydrophobic residues adjacent to the N-terminal glutamine and for fluorogenic dipeptide surrogates. Enzyme also catalyzes the conversion of N-terminal glutamic acid residues to pyroglutamic acid, but with about 100000fold lower specificity; Solanum tuberosum, Arabidopsis thaliana [Schilling 2007a]
- no substrates are D-Gln-Tyr-Ala and Lys-Arg-Gln-His-Pro-Gly-Lys-Arg, i.e. thyrotropin releasing hormone precursor; Rattus norvegicus, Bos taurus [Fischer 1987]
- the enzyme does not act on L-2-amino-3-(3-n-butylureido)-propionic acid, L-glutamine, L-gamma-glutamyl-L-lysine, L-gamma-glutamyl-L-methionine, or L-gamma-glutamyl-L-glutamine; Oryctolagus cuniculus [Bowser 2013]
- the enzyme shows no activity towards L-Gln-Gly; Myxococcus xanthus [Carrillo 2010]
- the enzyme shows no activity towards QAAR; Zymomonas mobilis [Carrillo 2010]
- the second amino acid residue in N-terminal glutaminyl peptides significantly accelerates activity while the third residue provides no further rate enhancement. Substrate binding is the main specificity-determining step; Carica papaya [Gololobov 1996]
- 2-amino-5-(butan-2-ylamino)-5-oxopentanoic acid -> ?; Oryctolagus cuniculus [Bowser 2013]
- 2-amino-5-(cyclohexylamino)-5-oxopentanoic acid -> ?; Oryctolagus cuniculus [Bowser 2013]
- 2-amino-5-(cyclopropylamino)-5-oxopentanoic acid -> ?; Oryctolagus cuniculus [Bowser 2013]
- 2-amino-5-[(2-methylbutyl)amino]-5-oxopentanoic acid -> ?; Oryctolagus cuniculus [Bowser 2013]
- 2-amino-5-[(2S)-butan-2-ylamino]-5-oxopentanoic acid -> ?; Oryctolagus cuniculus [Bowser 2013]
- 2-amino-5-[[(2S)-2-methylbutyl]amino]-5-oxopentanoic acid -> ?; Oryctolagus cuniculus [Bowser 2013]
- 2-amino-5-oxo-5-(propan-2-ylamino)pentanoic acid -> ?; Oryctolagus cuniculus [Bowser 2013]
- 2-amino-5-oxo-5-[(2-phenylethyl)amino]pentanoic acid -> ?; Oryctolagus cuniculus [Bowser 2013]
- [Gln1,Gly4]-thyrotropin releasing hormone -> ?; Bos taurus [Fischer 1987]
- [Gln1]-fertilization promoting peptide -> [pyroglutamyl]-fertilization promoting peptide + NH3; Homo sapiens, Carica papaya [Schilling 2003a]
- [Gln1]-gastrin -> [pyroglutamyl]-gastrin + NH3; Homo sapiens, Carica papaya [Schilling 2003a]
- [Gln1]-gonadotropin releasing-hormone -> [pyroglutamyl]-gonadotropin releasing-hormone + NH3; Homo sapiens, Carica papaya [Schilling 2003a]
- [Gln1]-neurotensin -> [pyroglutamyl]-neurotensin + NH3; Homo sapiens, Carica papaya [Schilling 2003a]
- [Gln1]-thyrotropin releasing-hormone -> [pyroglutamyl]-thyrotropin releasing-hormone + NH3; Homo sapiens [Schilling 2003a]
- amyloid beta(3-40) -> pyroglutamyl-amyloid beta(3-40) + NH3; Rattus norvegicus [Schilling 2008a]
- amyloid peptide Abeta(3-40,42) -> Abeta(3[pE]-40,42) + H2O; Homo sapiens [Buchholz 2009]
- amyloid peptide Abeta(3-40/42) -> pGluAbeta(3-40/42) + H2O (product: significant portion of Abeta peptides of amyloid plaques in Alzheimer's disease brains); Rattus norvegicus [Hook 2008]
- EFRH-NH2 -> pEFRH-NH2 + H2O; Mus musculus, Homo sapiens, Solanum tuberosum, Carica papaya [Seifert 2009]
- EFRHHDSGYE-NH2 -> pEFRHHDSGYE-NH2 + H2O; Mus musculus, Homo sapiens, Solanum tuberosum, Carica papaya [Seifert 2009]
- Gln -> L-5-oxoproline + NH3; Carica papaya [Gololobov 1996]
- Gln -> pyroglutamate + NH3; Homo sapiens [Gontsarova 2008]
- Gln(3)-amyloid-beta peptide 3-11 amide -> ?; Homo sapiens [Schilling 2004]
- Gln(3)-amyloid-beta peptide 3-21 amide -> ?; Homo sapiens [Schilling 2004]
- Gln(3)-amyloid-beta peptide 3-40 amide -> ?; Homo sapiens [Schilling 2004]
- Gln-2-naphthylamide -> 2-oxoprolyl-2-naphthylamide + NH3; Homo sapiens [Huang 2008]
- Gln-2-naphthylamide -> pyroglutamyl-2-naphthylamide + NH3; Carica papaya [Schilling 2004]
- Gln-4-methylcoumarinylamide -> 2-oxoprolyl-4-methylcoumarinylamide + NH3; Homo sapiens [Huang 2008]
- Gln-7-amido-4-methylcoumarin -> L-pyroglutamyl-4-methylcoumarin-7-amide + NH3; Homo sapiens [Schilling 2003a]
- Gln-7-amido-4-methylcoumarin -> pyroglutamic acid-7-amido-4-methylcoumarin + NH3; Carica papaya, Homo sapiens [Schilling 2003a, Schilling 2003b]
- Gln-Ala -> Glp-Ala + NH3; Bos taurus, Carica papaya, Homo sapiens [Sykes 1999, Gololobov 1996, Song 1994]
- Gln-Ala -> pyroglutamic acid-Ala + NH3; Homo sapiens, Carica papaya [Schilling 2003a]
- Gln-Ala-Ala-Ala-Ala-NH2 -> pyroglutamic acid-Ala-Ala-Ala-Ala-NH2 + NH3; Homo sapiens, Carica papaya [Schilling 2003a]
- Gln-Ala-Ala-NH2 -> pyroglutamic acid-Ala-Ala-NH2 + NH3; Homo sapiens, Carica papaya [Schilling 2003a]
- Gln-Ala-Ala-Ser-Ala-Ala-NH2 -> pyroglutamic acid-Ala-Ala-Ser-Ala-Ala-NH2 + NH3; Homo sapiens, Carica papaya [Schilling 2003a]
- Gln-Arg-Gly-Ile-NH2 -> pyroglutamic acid-Arg-Gly-Ile-NH2 + NH3; Homo sapiens, Carica papaya [Schilling 2003a]
- Gln-Arg-Tyr-Phe-NH2 -> pyroglutamic acid-Arg-Tyr-Phe-NH2 + NH3; Homo sapiens, Carica papaya [Schilling 2003a]
- Gln-Asn-Gly-Ile-NH2 -> pyroglutamic acid-Asn-Gly-Ile-NH2 + NH3; Homo sapiens, Carica papaya [Schilling 2003a]
- Gln-beta-naphthylamide -> pyroglutamic acid-beta-naphthylamide + NH3; Homo sapiens [Schilling 2003a]
- Gln-beta-naphthylamide -> pyroglutamic acid-beta-naphthylamine + NH3; Carica papaya [Schilling 2003a]
- Gln-Gln -> 5-oxoprolyl-Gln + NH3; Arabidopsis thaliana, Solanum tuberosum, Drosophila melanogaster, Homo sapiens, Rattus norvegicus [Schilling 2007a, Schilling 2007b, Cynis 2008b, Schilling 2008a]
- Gln-Gln -> 5-oxoprolyl-Gln + NH3 (isoDromeQC); Drosophila melanogaster [Schilling 2007b]
- Gln-Gln -> Glp-Gln + NH3; Bos taurus, Carica papaya, Homo sapiens [Sykes 1999, Gololobov 1996, Song 1994, Schilling 2002, Huang 2005a]
- Gln-Gln -> L-5-oxoprolyl-Gln + NH3; Homo sapiens [Schilling 2002]
- Gln-Gln -> pGlu-Gln + NH3; Mus musculus, Homo sapiens [Stephan 2009]
- Gln-Gln -> pyroglutamic acid-Gln + NH3; Homo sapiens, Carica papaya [Schilling 2003a, Schilling 2003b]
- Gln-Gln -> pyroglutamyl-Gln + NH3; Homo sapiens [Booth 2003, Huang 2005b]
- Gln-Gln-Gln -> Glp-Gln-Gln + NH3; Bos taurus, Carica papaya, Homo sapiens [Sykes 1999, Gololobov 1996, Song 1994]
- Gln-Gln-Tyr-Phe-NH2 -> pyroglutamic acid-Gln-Tyr-Phe-NH2 + NH3; Homo sapiens, Carica papaya [Schilling 2003a]
- Gln-Glu -> Glp-Glu + NH3; Bos taurus, Carica papaya [Sykes 1999, Gololobov 1996]
- Gln-Glu -> pGlu-Glu + NH3; Mus musculus, Homo sapiens [Stephan 2009]
- Gln-Glu -> pyroglutamic acid-Glu + NH3; Homo sapiens, Carica papaya [Schilling 2003a]
- Gln-Glu-Ala-Ala-NH2 -> pyroglutamic acid-Glu-Ala-Ala-NH2 + NH3; Homo sapiens, Carica papaya [Schilling 2003a]
- Gln-Glu-Ala-Phe-NH2 -> pyroglutamic acid-Glu-Ala-Phe-NH2 + NH3; Homo sapiens, Carica papaya [Schilling 2003a]
- Gln-Glu-Asp-Leu-NH2 -> pyroglutamic acid-Glu-Asp-Leu-NH2 + NH3; Homo sapiens, Carica papaya [Schilling 2003a]
- Gln-Glu-Tyr-Ala-NH2 -> pyroglutamic acid-Glu-Tyr-Ala-NH2 + NH3; Homo sapiens, Carica papaya [Schilling 2003a]
- Gln-Glu-Tyr-NH2 -> pyroglutamic acid-Glu-Tyr-NH2 + NH3; Homo sapiens, Carica papaya [Schilling 2003a]
- Gln-Glu-Tyr-Phe-NH2 -> pyroglutamic acid-Glu-Tyr-Phe-NH2 + NH3; Homo sapiens, Carica papaya [Schilling 2003a]
- Gln-Gly -> 5-oxoprolyl-Gly + NH3; Arabidopsis thaliana, Solanum tuberosum, Drosophila melanogaster, Homo sapiens, Rattus norvegicus [Schilling 2007a, Schilling 2007b, Cynis 2008b, Schilling 2008a]
- Gln-Gly -> 5-oxoprolyl-Gly + NH3 (isoDromeQC); Drosophila melanogaster [Schilling 2007b]
- Gln-Gly -> Glp-Gly + NH3; Bos taurus, Carica papaya, Homo sapiens [Sykes 1999, Gololobov 1996, Song 1994]
- Gln-Gly -> pGlu-Gly + NH3; Mus musculus, Homo sapiens [Stephan 2009]
- Gln-Gly -> pyroglutamic acid-Gly + NH3; Homo sapiens, Carica papaya [Schilling 2003a]
- Gln-Gly-Pro -> Glp-Gly-Pro + NH3; Bos taurus [Sykes 1999]
- Gln-Gly-Pro -> pGlu-Gly-Pro + NH3; Mus musculus, Homo sapiens [Stephan 2009]
- Gln-Gly-Pro -> pyroglutamic acid-Gly-Pro + NH3; Homo sapiens, Carica papaya [Schilling 2003a]
- Gln-His-Pro -> pyroglutamyl-His-Pro; Homo sapiens [Huang 2005b]
- Gln-His-Pro-NH2 -> L-5-oxoprolyl-His-Pro-NH2 + NH3; Homo sapiens [Schilling 2002]
- Gln-His-Tyr-Phe-NH2 -> pyroglutamic acid-His-Tyr-Phe-NH2 + NH3; Homo sapiens, Carica papaya [Schilling 2003a]
- Gln-Lys-Arg-Leu-NH2 -> pyroglutamic acid-Lys-Arg-Leu-NH2 + NH3; Homo sapiens, Carica papaya [Schilling 2003a]
- Gln-NH2 -> Glp-amide + NH3; Bos taurus, Carica papaya, Homo sapiens [Sykes 1999, Gololobov 1996, Song 1994, Schilling 2002]
- Gln-Phe-Ala -> pGlu-Phe-Ala + NH3; Mus musculus, Homo sapiens [Stephan 2009]
- Gln-Phe-Ala-NH2 -> pyroglutamic acid-Phe-Ala-NH2 + NH3; Homo sapiens, Carica papaya [Schilling 2003a]
- Gln-Pro-Tyr-Phe-NH2 -> pyroglutamic acid-Pro-Tyr-Phe-NH2 + NH3; Homo sapiens, Carica papaya [Schilling 2003a]
- Gln-Ser-Tyr-Phe-NH2 -> pyroglutamic acid-Ser-Tyr-Phe-NH2 + NH3; Homo sapiens, Carica papaya [Schilling 2003a]
- Gln-tert-butyl ester -> pyroglutamyl-tert-butyl ester + NH3; Homo sapiens, Carica papaya [Schilling 2003a, Booth 2003, Huang 2005b]
- Gln-Trp-Ala-NH2 -> pyroglutamic acid-Trp-Ala-NH2 + NH3; Homo sapiens, Carica papaya [Schilling 2003a]
- Gln-Tyr -> pyroglutamic acid-Tyr + NH3; Homo sapiens [Schilling 2003a]
- Gln-Tyr-Ala -> pGlu-Tyr-Ala + NH3; Mus musculus, Homo sapiens [Stephan 2009]
- Gln-Tyr-Ala -> pyroglutamic acid-Tyr-Ala + NH3; Homo sapiens, Carica papaya [Schilling 2003a]
- Gln-Tyr-Ala-OH -> L-5-oxoprolyl-Tyr-Ala + NH3; Homo sapiens [Schilling 2002]
- Gln-Val -> Glp-Val + NH3; Carica papaya [Gololobov 1996]
- Gln-Val -> pyroglutamic acid-Val + NH3; Homo sapiens [Schilling 2003a]
- Glu-2-naphthylamide -> ?; Carica papaya [Schilling 2004]
- glucagon(3-29) -> ?; Homo sapiens [Schilling 2004]
- glutamine tert-butyl ester -> pyroglutamyl-tert-butyl ester + NH3; Carica papaya [Gololobov 1996]
- gonadotropin releasing hormone -> ?; Bos taurus [Fischer 1987]
- H-Gln-7-amido-4-methylcoumarin -> 5-oxoprolyl-7-amido-4-methylcoumarin + NH3; Homo sapiens, Rattus norvegicus [Cynis 2008b, Schilling 2008a]
- H-Gln-7-amido-4-methylcoumarin -> ? + NH3; Arabidopsis thaliana, Solanum tuberosum [Schilling 2007a]
- H-Gln-Ala-OH -> 5-oxoprolyl-Ala-OH + NH3; Arabidopsis thaliana, Solanum tuberosum, Drosophila melanogaster [Schilling 2007a, Schilling 2007b]
- H-Gln-Ala-OH -> 5-oxoprolyl-Ala-OH + NH3 (isoDromeQC); Drosophila melanogaster [Schilling 2007b]
- H-Gln-Asp-Glu-Leu-NH2 -> 5-oxoprolyl-Asp-Glu-Leu-NH2 + NH3; Arabidopsis thaliana, Solanum tuberosum, Drosophila melanogaster [Schilling 2007a, Schilling 2007b]
- H-Gln-Asp-Glu-Leu-NH2 -> 5-oxoprolyl-Asp-Glu-Leu-NH2 + NH3 (isoDromeQC); Drosophila melanogaster [Schilling 2007b]
- H-Gln-beta-naphthylamide -> 5-oxoprolyl-beta-naphthylamide + NH3; Arabidopsis thaliana, Solanum tuberosum, Drosophila melanogaster, Homo sapiens, Rattus norvegicus [Schilling 2007a, Schilling 2007b, Cynis 2008b, Schilling 2008a]
- H-Gln-beta-naphthylamide -> 5-oxoprolyl-beta-naphthylamide + NH3 (isoDromeQC); Drosophila melanogaster [Schilling 2007b]
- H-Gln-Glu-Ala-Phe-NH2 -> 5-oxoprolyl-Glu-Ala-Phe-NH2 + NH3; Arabidopsis thaliana, Solanum tuberosum, Drosophila melanogaster [Schilling 2007a, Schilling 2007b]
- H-Gln-Glu-Ala-Phe-NH2 -> 5-oxoprolyl-Glu-Ala-Phe-NH2 + NH3 (isoDromeQC); Drosophila melanogaster [Schilling 2007b]
- H-Gln-Glu-OH -> 5-oxoprolyl-Glu-OH + NH3; Arabidopsis thaliana, Solanum tuberosum, Drosophila melanogaster, Homo sapiens, Rattus norvegicus [Schilling 2007a, Schilling 2007b, Cynis 2008b, Schilling 2008a]
- H-Gln-Glu-OH -> 5-oxoprolyl-Glu-OH + NH3 (isoDromeQC); Drosophila melanogaster [Schilling 2007b]
- H-Gln-Glu-Tyr-Ala-NH2 -> 5-oxoprolyl-Glu-Tyr-Ala-NH2 + NH3; Solanum tuberosum [Schilling 2007a]

References:
[Busby 1987] Busby, W.H.; Quackenbush, G.E.; Humm, J.; Youngblood, W.W.; Kizer, J.S. An enzyme(s) that converts glutaminyl-peptides into pyroglutamyl-peptides. Presence in pituitary, brain, adrenal medulla, and lymphocytes (1987), J. Biol. Chem., 262, 8532-8536.
[Fischer 1987] Fischer, W.H.; Spiess, J. Identification of a mammalian glutaminyl cyclase converting glutaminyl into pyroglutamyl peptides (1987), Proc. Natl. Acad. Sci. USA, 84, 3628-3632.
[Oberg 1998] Oberg, K.A.; Ruysschaert, J.M.; Azarkan, M.; Smolders, N.; Zerhouni, S.; Wintjens, R.; Amrani, A.; Looze, Y. Papaya glutamine cyclase, a plant enzyme highly resistant to proteolysis, adopts an all-b conformation (1998), Eur. J. Biochem., 258, 214-222.
[Sykes 1999] Sykes, P.A.; Watson, S.J.; Temple, J.S.; Bateman, R.C., Jr. Evidence for tissue-specific forms of glutaminyl cyclase (1999), FEBS Lett., 455, 159-161.
[Gololobov 1994] Gololobov, M.Y.; Song, I.; Wang, W.; Bateman, R.C.M. Steady-state kinetics of glutamine cyclotransferase (1994), Arch. Biochem. Biophys., 309, 300-307.
[Dahl 2000] Dahl, S.W.; Slaughter, C.; Lauritzen, C.; Bateman, R.C., Jr.; Connerton, I.; Pedersen, J. Carica papaya glutamine cyclotransferase belongs to a novel plant enzyme subfamily: cloning and characterization of the recombinant Enzyme (2000), Protein Expr. Purif., 20, 27-36.
[Gololobov 1996] Gololobov, M.Y.; Wang, W.; Bateman, R.C., Jr. Substrate and inhibitor specificity of glutamine cyclotransferase (QC) (1996), Biol. Chem. Hoppe-Seyler, 377, 395-398.
[Song 1994] Song, I.; Chuang, C.Z.; Bateman, J.R.C. Molecular cloning, sequence analysis and expression of human pituitary glutaminyl cyclase (1994), J. Mol. Endocrinol., 13, 77-86.
[Bateman 2001] Bateman, R.C., Jr.; Temple, J.S.; Misquitta, S.A.; Booth, R.E. Evidence for essential histidines in human pituitary glutaminyl cyclase (2001), Biochemistry, 40, 11246-11250.
[Schilling 2002] Schilling, S.; Hoffmann, T.; Rosche, F.; Manhart, S.; Wasternack, C.; Demuth, H.U. Heterologous expression and characterization of human glutaminyl cyclase: evidence for a disulfide bond with importance for catalytic activity (2002), Biochemistry, 41, 10849-10857.
[Zerhouni 1997] Zerhouni, S.; Amrani, A.; Nijs, M.; Vandermeers, A.; Looze, Y. Purification and characterization of the plant glutaminyl-peptide cyclotransferase isolated from papaya latex (1997), Int. J. Bio-Chromatogr., 3, 189-206.
[Azarkan 2002] Azarkan, M.; Amrani, A.; Zerhouni, S.; Oberg, K.A.; Ruysschaert, J.M.; Wintjens, R.; Looze, Y. Evidence that thermodynamic stability of papaya glutamine cyclase is only marginal (2002), Biopolymers, 65, 325-335.
[Azarkan 2005] Azarkan, M.; Clantin, B.; Bompard, C.; Belrhali, H.; Baeyens-Volant, D.; Looze, Y.; Villeret, V.; Wintjens, R. Crystallization and preliminary X-ray diffraction studies of the glutaminyl cyclase from Carica papaya latex (2005), Acta Crystallogr. Sect. F, F61, 59-61.
[Schilling 2003a] Schilling, S.; Manhart, S.; Hoffmann, T.; Ludwig, H.H.; Wasternack, C.; Demuth, H.U. Substrate specificity of glutaminyl cyclases from plants and animals (2003), Biol. Chem., 384, 1583-1592.
[Booth 2004] Booth, R.E.; Lovell, S.C.; Misquitta, S.A.; Bateman, R.C., Jr. Human glutaminyl cyclase and bacterial zinc aminopeptidase share a common fold and active site (2004), BMC Biol., 2, 2.
[Schilling 2004] Schilling, S.; Hoffmann, T.; Manhart, S.; Hoffmann, M.; Demuth, H.U. Glutaminyl cyclases unfold glutamyl cyclase activity under mild acid conditions (2004), FEBS Lett., 563, 191-196.
[Schilling 2003b] Schilling, S.; Niestroj, A.J.; Rahfeld, J.U.; Hoffmann, T.; Wermann, M.; Zunkel, K.; Wasternack, C.; Demuth, H.U. Identification of human glutaminyl cyclase as a metalloenzyme. Potent inhibition by imidazole derivatives and heterocyclic chelators (2003), J. Biol. Chem., 278, 49773-49779.
[Huang 2005a] Huang, K.F.; Liu, Y.L.; Cheng, W.J.; Ko, T.P.; Wang, A.H. Crystal structures of human glutaminyl cyclase, an enzyme responsible for protein N-terminal pyroglutamate formation (2005), Proc. Natl. Acad. Sci. USA, 102, 13117-13122.
[Booth 2003] Booth, R.E.; Misquitta, S.A.; Bateman, R.C., Jr. Human pituitary glutaminyl cyclase: expression in insect cells and dye affinity purification (2003), Protein Expr. Purif., 32, 141-146.
[Huang 2005b] Huang, K.F.; Liu, Y.L.; Wang, A.H. Cloning, expression, characterization, and crystallization of a glutaminyl cyclase from human bone marrow: a single zinc metalloenzyme (2005), Protein Expr. Purif., 43, 65-72.
[Schilling 2005] Schilling, S.; Cynis, H.; von Bohlen, A.; Hoffmann, T.; Wermann, M.; Heiser, U.; Buchholz, M.; Zunkel, K.; Demuth, H.U. Isolation, catalytic properties, and competitive inhibitors of the zinc-dependent murine glutaminyl cyclase (2005), Biochemistry, 44, 13415-13424.
[Cynis 2006] Cynis, H.; Schilling, S.; Bodnar, M.; Hoffmann, T.; Heiser, U.; Saido, T.C.; Demuth, H. Inhibition of glutaminyl cyclase alters pyroglutamate formation in mammalian cells (2006), Biochim. Biophys. Acta, 1764, 1618-1625.
[Guevara 2006] Guevara, T.; Mallorqui-Fernandez, N.; Garcia-Castellanos, R.; Garcia-Pique, S.; Ebert Petersen, G.; Lauritzen, C.; Pedersen, J.; Arnau, J.; Gomis-Rueth, F.X.; Sola, M. Papaya glutamine cyclotransferase shows a singular five-fold beta-propeller architecture that suggests a novel reaction mechanism (2006), Biol. Chem., 387, 1479-1486.
[Schilling 2007a] Schilling, S.; Stenzel, I.; von Bohlen, A.; Wermann, M.; Schulz, K.; Demuth, H.U.; Wasternack, C. Isolation and characterization of the glutaminyl cyclases from Solanum tuberosum and Arabidopsis thaliana: implications for physiological functions (2007), Biol. Chem., 388, 145-153.
[Buchholz 2006] Buchholz, M.; Heiser, U.; Schilling, S.; Niestroj, A.J.; Zunkel, K.; Demuth, H.U. The first potent inhibitors for human glutaminyl cyclase: synthesis and structure-activity relationship (2006), J. Med. Chem., 49, 664-677.
[Wintjens 2006] Wintjens, R.; Belrhali, H.; Clantin, B.; Azarkan, M.; Bompard, C.; Baeyens-Volant, D.; Looze, Y.; Villeret, V. Crystal structure of papaya glutaminyl cyclase, an archetype for plant and bacterial glutaminyl cyclases (2006), J. Mol. Biol., 357, 457-470.
[Pawlak 2006] Pawlak, J.; Manjunatha Kini, R. Snake venom glutaminyl cyclase (2006), Toxicon, 48, 278-286.
[Huang 2008] Huang, K.F.; Wang, Y.R.; Chang, E.C.; Chou, T.L.; Wang, A.H. A conserved hydrogen-bond network in the catalytic centre of animal glutaminyl cyclases is critical for catalysis (2008), Biochem. J., 411, 181-190.
[Schilling 2007b] Schilling, S.; Lindner, C.; Koch, B.; Wermann, M.; Rahfeld, J.U.; von Bohlen, A.; Rudolph, T.; Reuter, G.; Demuth, H.U. Isolation and characterization of glutaminyl cyclases from Drosophila: evidence for enzyme forms with different subcellular localization (2007), Biochemistry, 46, 10921-10930.
[Cynis 2008a] Cynis, H.; Scheel, E.; Saido, T.C.; Schilling, S.; Demuth, H.U. Amyloidogenic processing of amyloid precursor protein: evidence of a pivotal role of glutaminyl cyclase in generation of pyroglutamate-modified amyloid-beta (2008), Biochemistry, 47, 7405-7413.
[Gontsarova 2008] Gontsarova, A.; Kaufmann, E.; Tumani, H.; Dressel, A.; Mandel, F.; Wiesmueller, K.H.; Kunert-Keil, C.; Brinkmeier, H. Glutaminyl cyclase activity is a characteristic feature of human cerebrospinal fluid (2008), Clin. Chim. Acta, 389, 152-159.
[Cynis 2008b] Cynis, H.; Rahfeld, J.U.; Stephan, A.; Kehlen, A.; Koch, B.; Wermann, M.; Demuth, H.U.; Schilling, S. Isolation of an isoenzyme of human glutaminyl cyclase: retention in the Golgi complex suggests involvement in the protein maturation machinery (2008), J. Mol. Biol., 379, 966-980.
[Schilling 2008a] Schilling, S.; Appl, T.; Hoffmann, T.; Cynis, H.; Schulz, K.; Jagla, W.; Friedrich, D.; Wermann, M.; Buchholz, M.; Heiser, U.; von Hoersten, S.; Demuth, H.U. Inhibition of glutaminyl cyclase prevents pGlu-Abeta formation after intracortical/hippocampal microinjection in vivo/in situ (2008), J. Neurochem., 106, 1225-1236.
[Schilling 2008b] Schilling, S.; Zeitschel, U.; Hoffmann, T.; Heiser, U.; Francke, M.; Kehlen, A.; Holzer, M.; Hutter-Paier, B.; Prokesch, M.; Windisch, M.; Jagla, W.; Schlenzig, D.; Lindner, C.; Rudolph, T.; Reuter, G.; Cynis, H.; Montag, D.; Demuth, H.U.; Rossner, S. Glutaminyl cyclase inhibition attenuates pyroglutamate Abeta and Alzheimers disease-like pathology (2008), Nat. Med., 14, 1106-1111.
[Calvaresi 2008] Calvaresi, M.; Garavelli, M.; Bottoni, A. Computational evidence for the catalytic mechanism of glutaminyl cyclase. A DFT investigation (2008), Proteins, 73, 527-538.
[Cornell 2009] Cornell, H.J.; Doherty, W.; Stelmasiak, T. Papaya latex enzymes capable of detoxification of gliadin (2009), Amino Acids, 38, 155-165.
[Seifert 2009] Seifert, F.; Schulz, K.; Koch, B.; Manhart, S.; Demuth, H.U.; Schilling, S. Glutaminyl cyclases display significant catalytic proficiency for glutamyl substrates (2009), Biochemistry, 48, 11831-11833.
[Hook 2008] Hook, V.; Schechter, I.; Demuth, H.U.; Hook, G. Alternative pathways for production of beta-amyloid peptides of Alzheimers disease (2008), Biol. Chem., 389, 993-1006.
[Stephan 2009] Stephan, A.; Wermann, M.; Von Bohlen, A.; Koch, B.; Cynis, H.; Demuth, H.; Schilling, S. Mammalian glutaminyl cyclases and their isoenzymes have identical enzymatic characteristics (2009), FEBS J., 276, 6522-6536.
[Hartlage-Ruebsamen 2009] Hartlage-Ruebsamen, M.; Staffa, K.; Waniek, A.; Wermann, M.; Hoffmann, T.; Cynis, H.; Schilling, S.; Demuth, H.U.; Rossner, S. Developmental expression and subcellular localization of glutaminyl cyclase in mouse brain (2009), Int. J. Dev. Neurosci., 27, 825-835.
[Buchholz 2009] Buchholz, M.; Hamann, A.; Aust, S.; Brandt, W.; Boehme, L.; Hoffmann, T.; Schilling, S.; Demuth, H.U.; Heiser, U. Inhibitors for human glutaminyl cyclase by structure based design and bioisosteric replacement (2009), J. Med. Chem., 52, 7069-7080.
[Hartlage-Ruebsamen 2011] Hartlage-Ruebsamen, M.; Morawski, M.; Waniek, A.; Jaeger, C.; Zeitschel, U.; Koch, B.; Cynis, H.; Schilling, S.; Schliebs, R.; Demuth, H.U.; Rossner, S. Glutaminyl cyclase contributes to the formation of focal and diffuse pyroglutamate (pGlu)-Abeta deposits in hippocampus via distinct cellular mechanisms (2011), Acta Neuropathol., 121, 705-719.
[Bowser 2013] Bowser, T.E.; Trawick, M.L. Probing the specificity of gamma-glutamylamine cyclotransferase: an enzyme involved in the metabolism of transglutaminase-catalyzed protein crosslinks (2013), Amino Acids, 44, 143-150.
[Ruiz-Carrillo 2011] Ruiz-Carrillo, D.; Koch, B.; Parthier, C.; Wermann, M.; Dambe, T.; Buchholz, M.; Ludwig, H.H.; Heiser, U.; Rahfeld, J.U.; Stubbs, M.T.; Schilling, S.; Demuth, H.U. Structures of glycosylated mammalian glutaminyl cyclases reveal conformational variability near the active center (2011), Biochemistry, 50, 6280-6288.
[Koch 2012a] Koch, B.; Kolenko, P.; Buchholz, M.; Ruiz Carrillo, D.; Parthier, C.; Wermann, M.; Rahfeld, J.U.; Reuter, G.; Schilling, S.; Stubbs, M.T.; Demuth, H.U. Crystal structures of glutaminyl cyclases (QCs) from Drosophila melanogaster reveal active site conservation between insect and mammalian QCs (2012), Biochemistry, 51, 7383-7392.
[Carrillo 2010] Carrillo, D.R.; Parthier, C.; Jaenckel, N.; Grandke, J.; Stelter, M.; Schilling, S.; Boehme, M.; Neumann, P.; Wolf, R.; Demuth, H.U.; Stubbs, M.T.; Rahfeld, J.U. Kinetic and structural characterization of bacterial glutaminyl cyclases from Zymomonas mobilis and Myxococcus xanthus (2010), Biol. Chem., 391, 1419-1428.
[Koch 2012b] Koch, B.; Buchholz, M.; Wermann, M.; Heiser, U.; Schilling, S.; Demuth, H.U. Probing secondary glutaminyl cyclase (QC) inhibitor interactions applying an in silico-modeling/site-directed mutagenesis approach: implications for drug development (2012), Chem. Biol. Drug Des., 80, 937-946.
[Huang 2011] Huang, K.F.; Liaw, S.S.; Huang, W.L.; Chia, C.Y.; Lo, Y.C.; Chen, Y.L.; Wang, A.H. Structures of human Golgi-resident glutaminyl cyclase and its complexes with inhibitors reveal a large loop movement upon inhibitor binding (2011), J. Biol. Chem., 286, 12439-12449.
[Huang 2010] Huang, W.L.; Wang, Y.R.; Ko, T.P.; Chia, C.Y.; Huang, K.F.; Wang, A.H. Crystal structure and functional analysis of the glutaminyl cyclase from Xanthomonas campestris (2010), J. Mol. Biol., 401, 374-388.
[Huang 2014] Huang, K.F.; Hsu, H.L.; Karim, S.; Wang, A.H. Structural and functional analyses of a glutaminyl cyclase from Ixodes scapularis reveal metal-independent catalysis and inhibitor binding (2014), Acta Crystallogr. Sect. D, 70, 789-801.
[Waniek 2015] Waniek, A.; Hartlage-Ruebsamen, M.; Hoefling, C.; Kehlen, A.; Schilling, S.; Demuth, H.U.; Rossner, S. Identification of thyrotropin-releasing hormone as hippocampal glutaminyl cyclase substrate in neurons and reactive astrocytes (2015), Biochim. Biophys. Acta, 1852, 146-155.
[Becker 2016] Becker, A.; Eichentopf, R.; Sedlmeier, R.; Waniek, A.; Cynis, H.; Koch, B.; Stephan, A.; Baeuscher, C.; Kohlmann, S.; Hoffmann, T.; Kehlen, A.; Berg, S.; Freyse, E.J.; Osmand, A.; Plank, A.C.; Rossner, S.; von Hoersten, S.; Graubner, S.; Demuth, H.U.; Schilling, S. IsoQC (QPCTL) knock-out mice suggest differential substrate conversion by glutaminyl cyclase isoenzymes (2016), Biol. Chem., 397, 45-55.
[Seifert 2015] Seifert, F.; Demuth, H.U.; Weichler, T.; Ludwig, H.H.; Tittmann, K.; Schilling, S. Phosphate ions and glutaminyl cyclases catalyze the cyclization of glutaminyl residues by facilitating synchronized proton transfers (2015), Bioorg. Chem., 60, 98-101.
[Adamson 2013] Adamson, S.W.; Browning, R.E.; Chao, C.C.; Bateman, R.C.; Ching, W.M.; Karim, S. Molecular characterization of tick salivary gland glutaminyl cyclase (2013), Insect Biochem. Mol. Biol., 43, 781-793.
[Hoefling 2014] Hoefling, C.; Indrischek, H.; Hoepcke, T.; Waniek, A.; Cynis, H.; Koch, B.; Schilling, S.; Morawski, M.; Demuth, H.U.; Rossner, S.; Hartlage-Ruebsamen, M. Mouse strain and brain region-specific expression of the glutaminyl cyclases QC and isoQC (2014), Int. J. Dev. Neurosci., 36, 64-73.
[Cynis 2014] Cynis, H.; Funkelstein, L.; Toneff, T.; Mosier, C.; Ziegler, M.; Koch, B.; Demuth, H.U.; Hook, V. Pyroglutamate-amyloid-beta and glutaminyl cyclase are colocalized with amyloid-beta in secretory vesicles and undergo activity-dependent, regulated secretion (2014), Neurodegener. Dis., 14, 85-97.
[Bridel 2017] Bridel, C.; Hoffmann, T.; Meyer, A.; Durieux, S.; Koel-Simmelink, M.A.; Orth, M.; Scheltens, P.; Lues, I.; Teunissen, C.E. Glutaminyl cyclase activity correlates with levels of Abeta peptides and mediators of angiogenesis in cerebrospinal fluid of Alzheimers disease patients (2017), Alzheimers Res. Ther., 9, 38 .
[Bender 2019] Bender, P.; Egger, A.; Westermann, M.; Taudte, N.; Sculean, A.; Potempa, J.; Moeller, B.; Buchholz, M.; Eick, S. Expression of human and Porphyromonas gingivalis glutaminyl cyclases in periodontitis and rheumatoid arthritis-A pilot study (2019), Arch. Oral Biol., 97, 223-230 .
[Li 2016] Li, M.; Dong, Y.; Yu, X.; Zou, Y.; Zheng, Y.; Bu, X.; Quan, J.; He, Z.; Wu, H. Inhibitory effect of flavonoids on human glutaminyl cyclase (2016), Bioorg. Med. Chem., 24, 2280-2286 .
[Ngo 2018] Ngo, V.T.H.; Hoang, V.H.; Tran, P.T.; Van Manh, N.; Ann, J.; Kim, E.; Cui, M.; Choi, S.; Lee, J.; Kim, H.; Ha, H.J.; Choi, K.; Kim, Y.H.; Lee, J. Structure-activity relationship investigation of Phe-Arg mimetic region of human glutaminyl cyclase inhibitors (2018), Bioorg. Med. Chem., 26, 3133-3144 .
[Wu 2019] Wu, Z.; Weng, L.; Zhang, T.; Tian, H.; Fang, L.; Teng, H.; Zhang, W.; Gao, J.; Hao, Y.; Li, Y.; Zhou, H.; Wang, P. Identification of glutaminyl cyclase isoenzyme isoQC as a regulator of SIRPalpha-CD47 axis (2019), Cell Res., 29, 502-505 .
[Xu 2019] Xu, A.; He, F.; Yu, C.; Qu, Y.; Zhang, Q.; Lv, J.; Zhang, X.; Ran, Y.; Wei, C.; Wu, J. The development of small molecule inhibitors of glutaminyl cyclase and isoglutaminyl cyclase for Alzheimers disease (2019), ChemistrySelect, 4, 10591-10600 .
[Schlenzig 2018] Schlenzig, D.; Cynis, H.; Hartlage-Ruebsamen, M.; Zeitschel, U.; Menge, K.; Fothe, A.; Ramsbeck, D.; Spahn, C.; Wermann, M.; Rossner, S.; Buchholz, M.; Schilling, S.; Demuth, H.U. Dipeptidyl-peptidase activity of meprin beta links N-truncation of Abeta with glutaminyl cyclase-catalyzed pGlu-Abeta formation (2018), J. Alzheimers Dis., 66, 359-375 .
[Pozzi 2018] Pozzi, C.; Di Pisa, F.; Benvenuti, M.; Mangani, S. The structure of the human glutaminyl cyclase-SEN177 complex indicates routes for developing new potent inhibitors as possible agents for the treatment of neurological disorders (2018), J. Biol. Inorg. Chem., 23, 1219-1226 .
[Vijayasarathy 2018] Vijayasarathy, M.; Basheer, S.M.; Balaram, P. Cone snail glutaminyl cyclase sequences from transcriptomic analysis and mass spectrometric characterization of two pyroglutamyl conotoxins (2018), J. Proteome Res., 17, 2695-2703 .
[Hielscher-Michael 2016] Hielscher-Michael, S.; Griehl, C.; Buchholz, M.; Demuth, H.U.; Arnold, N.; Wessjohann, L.A. Natural products from microalgae with potential against Alzheimers disease sulfolipids are potent glutaminyl cyclase inhibitors (2016), Mar. Drugs, 14, 203 .
[Hartlage-Ruebsamen 2018] Hartlage-Ruebsamen, M.; Bluhm, A.; Piechotta, A.; Linnert, M.; Rahfeld, J.U.; Demuth, H.U.; Lues, I.; Kuhn, P.H.; Lichtenthaler, S.F.; Rossner, S.; Hoefling, C. Immunohistochemical evidence from APP-transgenic mice for glutaminyl cyclase as drug target to diminish pE-Abeta formation (2018), Molecules, 23, 924 .
[Logtenberg 2019] Logtenberg, M.E.W.; Jansen, J.H.M.; Raaben, M.; Toebes, M.; Franke, K.; Brandsma, A.M.; Matlung, H.L.; Fauster, A.; Gomez-Eerland, R.; Bakker, N.A.M.; van der Schot, S.; Marijt, K.A.; Verdoes, M.; Haanen, J.B.A.G.; van den Berg, J.H.; Neefjes, J.; van den Berg, T.K.; Brummelkamp, T.R.; Leusen, J.H.W.; Scheeren, F.A.; Schumacher, T.N. Glutaminyl cyclase is an enzymatic modifier of the CD47-SIRPalpha axis and a target for cancer immunotherapy (2019), Nat. Med., 25, 612-619 .
[Vijayan 2019] Vijayan, D.K.; Zhang, K.Y.J. Human glutaminyl cyclase Structure, function, inhibitors and involvement in Alzheimers disease (2019), Pharmacol. Res., 147, 104342 .
[Tran 2019] Tran, P.; Hoang, V.; Lee, J.; Hien, T.; Tung, N.; Ngo, S. In vitro and in silico determination of glutaminyl cyclase inhibitors (2019), RSC Adv., 9, 29619-29627 .